IMP biosynthesis via de novo pathway in Bartonella tribocorum (strain DSM 28219 / CCUG 45778 / CIP 105476 / IBS 506)

Class: Purine metabolism

Sub-pathway: 5-amino-1-(5-phospho-D-ribosyl)imidazole from N(2)-formyl-N(1)-(5-phospho-D-ribosyl)glycinamide
Step 1 of 2: Phosphoribosylformylglycinamidine synthase subunit PurL, gene purL (BT_1353), UniProt A9IVH5, EC 6.3.5.3
  N(2)-formyl-N(1)-(5-phospho-beta-D-ribosyl)glycinamide + L-glutamine + ATP + H2O = 2-formamido-N(1)-(5-O-phospho-beta-D-ribosyl)acetamidine + L-glutamate + ADP + phosphate + H(+) [RHEA:17129]
  Location: Cytoplasm
  Evidence for the pathway: by sequence model
Step 2 of 2: Phosphoribosylformylglycinamidine cyclo-ligase, gene purM (BT_1341), UniProt A9IVF6, EC 6.3.3.1
  2-formamido-N(1)-(5-O-phospho-beta-D-ribosyl)acetamidine + ATP = 5-amino-1-(5-phospho-beta-D-ribosyl)imidazole + ADP + phosphate + H(+) [RHEA:23032]
  Location: Cytoplasm
  Evidence for the pathway: by sequence model

Sub-pathway: 5-amino-1-(5-phospho-D-ribosyl)imidazole-4-carboxamide from 5-amino-1-(5-phospho-D-ribosyl)imidazole-4-carboxylate
Step 1 of 2: Phosphoribosylaminoimidazole-succinocarboxamide synthase, gene purC (BT_1350), UniProt A9IVH1, EC 6.3.2.6
  5-amino-1-(5-phospho-D-ribosyl)imidazole-4-carboxylate + L-aspartate + ATP = (2S)-2-[5-amino-1-(5-phospho-beta-D-ribosyl)imidazole-4-carboxamido]succinate + ADP + phosphate + 2 H(+) [RHEA:22628]
  Evidence for the pathway: by sequence model

Sub-pathway: 5-formamido-1-(5-phospho-D-ribosyl)imidazole-4-carboxamide from 5-amino-1-(5-phospho-D-ribosyl)imidazole-4-carboxamide (10-formyl THF route)
Step 1 of 1: Bifunctional purine biosynthesis protein PurH, gene purH (BT_2562), UniProt A9IZD0, EC 2.1.2.3, 3.5.4.10
  (6R)-10-formyltetrahydrofolate + 5-amino-1-(5-phospho-beta-D-ribosyl)imidazole-4-carboxamide = 5-formamido-1-(5-phospho-D-ribosyl)imidazole-4-carboxamide + (6S)-5,6,7,8-tetrahydrofolate [RHEA:22192]
  IMP + H2O = 5-formamido-1-(5-phospho-D-ribosyl)imidazole-4-carboxamide [RHEA:18445]
  Evidence for the pathway: by sequence model

Sub-pathway: IMP from 5-formamido-1-(5-phospho-D-ribosyl)imidazole-4-carboxamide
Step 1 of 1: Bifunctional purine biosynthesis protein PurH, gene purH (BT_2562), UniProt A9IZD0, EC 2.1.2.3, 3.5.4.10
  (6R)-10-formyltetrahydrofolate + 5-amino-1-(5-phospho-beta-D-ribosyl)imidazole-4-carboxamide = 5-formamido-1-(5-phospho-D-ribosyl)imidazole-4-carboxamide + (6S)-5,6,7,8-tetrahydrofolate [RHEA:22192]
  IMP + H2O = 5-formamido-1-(5-phospho-D-ribosyl)imidazole-4-carboxamide [RHEA:18445]
  Evidence for the pathway: by sequence model
